# nitric-oxide:acceptor oxidoreductase
KEGG reaction R00280

Equation
Acceptor + 2 Nitric oxide + 2 H2O <=> Reduced acceptor + 2 Nitrite

Compounds
* H2O (C00001, H2O)
* Acceptor (C00028)
* Reduced acceptor (C00030)
* Nitrite (C00088, HNO2)
* Nitric oxide (C00533, NO)

Substrate-product pairs
* Nitrite / Nitric oxide (RC00086)

Enzymes
* 1.9.6.1 nitrate reductase (cytochrome) (EC 1.7.2.1)

Comment
* cytochrome c serves as the acceptor (see R00783)
